Text mining of the figure suggests these Homo sapiens genes: GPER1, MMP3, CD151, DEFB103A, DEFB103B, TUBB4A, SREBF1, MRC2, FOXO4, IRF8, HSPB8, SERPINF1, ASAH2, TIE1, HAND1, TAGLN, NOTCH4, SAMSN1, TOLLIP, TNFSF4, TFAP2C, TAOK2, VOPP1, CALB2, CARD8, ANXA9, CLDN7, ELMOD3, SPARC, FGFR3, TSPAN8, UMOD, NHLRC1, AHSP, QPCT
Text mining of the figure suggests these Mus musculus genes: Gper1, Mmp3, Cd151, Tubb4a, fc, Srebf1, Mrc2, Foxo4, Irf8, Hspb8, Serpinf1, Asah2, Tie1, Hand1, Tagln, Notch4, Samsn1, Tollip, Tnfsf4, Tfap2c, Taok2, Vopp1, Calb2, Anxa9, Cldn7, Elmod3, Sparc, Fgfr3, Tspan8, H3, Umod, Nhlrc1, Ahsp, Qpct

Caption: A) Notch, FXR/RXR and LXR/RXR networks involved in steroidogenesis similar to adrenal gland are the major pathways in ADMD-231 cells. B) ADMD-231 cells show activation of Notch-ERK-AKT network. C) NF-κB signaling network is active in ADMD-231 cells.
Paper: Organ-specific adaptive signaling pathway activation in metastatic breast cancer cells. Riesa M. Burnett, et al. Oncotarget. 2015 May 20;6(14):12682-12696. PMC4494966, F4
Pathway figure: Organ-specific adaptive signaling pathway activation in metastatic breast cancer cells
